Reaction: 24 UDP (MNXM1102128) + Palmitoyllipoteichoic acid (n=24), linked, N-acetyl-D-glucosamine (MNXM8989) = 24 UDP-N-acetyl-alpha-D-glucosamine (MNXM1104529) + Palmitoyllipoteichoic acid (n=24), linked, unsubstituted (MNXM5882)
Not balanced or not checked.
Compounds:
- UDP (MNXM1102128; chebi:58223), C9H11N2O12P2, charge -3, SMILES O=C1C=CN([C@@H]2O[C@H](COP(=O)([O-])OP(=O)([O-])[O-])[C@@H](O)[C@H]2O)C(=O)N1
- Palmitoyllipoteichoic acid (n=24), linked, N-acetyl-D-glucosamine (MNXM8989; seedM:cpd15764)
- UDP-N-acetyl-alpha-D-glucosamine (MNXM1104529; chebi:57705), C17H25N3O17P2, charge -2, SMILES CC(=O)N[C@H]1[C@@H](OP(=O)([O-])OP(=O)([O-])OC[C@H]2O[C@@H](N3C=CC(=O)NC3=O)[C@H](O)[C@@H]2O)O[C@H](CO)[C@@H](O)[C@@H]1O
- Palmitoyllipoteichoic acid (n=24), linked, unsubstituted (MNXM5882; seedM:cpd15746)

The same reaction in each source database:
- ModelSEED: 24 UDP-N-acetylglucosamine + Palmitoyllipoteichoic acid (n=24), linked, unsubstituted = 24 UDP + Palmitoyllipoteichoic acid (n=24), linked, N-acetyl-D-glucosamine

Names: palmitoyl-lipoteichoic acid synthesis (n=24), linked, N-acetylglucosamine substituted
EC numbers: 2.7.8.-
Source identifiers: ModelSEED rxn10307
MetaNetX MNXR136303
